Ketoconazole
Oryzias latipes, Comparative Toxicogenomics Database, MeSH D007654

Ketoconazole results in decreased expression of mRNA:
- ESR1 (PMID 18800561)

Effects on cell and tissue processes:
- Ketoconazole results in increased negative regulation of fertilization, in Ovum (PMID 33486801)
